Pathway figure: MTOR pathway signaling pathway
Paper: The relationship between mTOR signalling pathway and recombinant antibody productivity in CHO cell lines. Raihana Edros, et al. BMC Biotechnol. 2014;14:15-15. PMC3937030, Figure 1
Candidate Homo sapiens genes, from OCR of the figure and alias matching: PC, MTOR, EEF2, ELF4, EIF4B

Caption: The mTOR pathway signaling pathway. This pathway involves communication between the upstream proteins that respond directly to such extracellular signals as nutrient availability, energy status, and physical stresses.
